Aberrant miRNA expression in liver cancer promotes cell-cycle progression
MicroRNAs in liver cancer: a model for investigating pathogenesis and novel therapeutic approaches. E Callegari, et al. Cell Death Differ. 2015 Jan;22(1):46-57. PMC4262781, F1

Aberrant miRNA expression in liver cancer promotes cell-cycle progression. A simplified pathway of cell cycle regulation is presented that shows the effects of various aberrantly expressed miRNAs in liver cancer. Upregulated miRNAs are indicated with a red up arrow, and downregulated miRNAs are indicated with a green down arrow. Upregulated miRNAs exert a stronger inhibitory effect on their targets, whereas downregulated miRNAs mediate weaker effects on their targets. Taken together, multiple aberrant miRNAs act on this pathway to support cell cycle progression

Possible Homo sapiens genes, matched automatically to the figure's text: SMAD2, SMAD3, MDM2, MYC, SMAD4, PCNA, CDK6, CDK4, CDK2, CDK1, RB1, CDC25B, CDC25C, CDC25A, E2F1
